illudin S
Cricetulus griseus, Comparative Toxicogenomics Database, MeSH C008105

Illudin S results in increased mutagenesis of gene:
- HPRT1 (PMID 23881331)
